Pathway figure: Ketogenic Diets in Pancreatic Cancer and Associated Cachexia: Cellular Mechanisms and Clinical Perspectives
Paper: PMC8471358
Automatic matches of the figure's words to Homo sapiens gene names (unchecked): IGF1, IGF1R, KRAS, MTOR
